An enzyme

Reaction
  S,S-dimethyl-beta-propiothetin = dimethyl sulfide + acrylate

Reactions in KEGG
  S,S-Dimethyl-beta-propiothetin <=> Dimethyl sulfide + Acrylic acid (R02574)

Substrates
  S,S-dimethyl-beta-propiothetin

Products
  dimethyl sulfide; acrylate

Pathways
  Sulfur metabolism (map00920)
  Metabolic pathways (map01100)
  Microbial metabolism in diverse environments (map01120)
  Sulfur cycle (map01320)

The enzyme described above: dimethylpropiothetin dethiomethylase
EC 4.4.1.3
Class: Lyases > Carbon-sulfur lyases > Carbon-sulfur lyases (only sub-subclass identified to date)
Systematic name: S,S-dimethyl-beta-propiothetin dimethyl-sulfide-lyase (acrylate-forming)
Also called: desulfhydrase; S,S-dimethyl-beta-propiothetin dimethyl-sulfide-lyase

Orthologs
  dimethylpropiothetin dethiomethylase (dddW, K28068)
  dimethylpropiothetin dethiomethylase (dddY, K28069)
  dimethylpropiothetin dethiomethylase (dddL, K16953)
  dimethylpropiothetin dethiomethylase (dddP, K28067)

History
  EC 4.4.1.3 created 1961

References
  ANDERSON DG and CANTONI GL. Enzymatic cleavage of dimethylpropiothetin by Polysiphonia lanosa. J Biol Chem 222:171-7 (1956) PMID:13366990
